Compound: 5-Methyl-5,6,7,8-tetrahydromethanopterin
KEGG compound C04488
Also called: 5-Methyltetrahydromethanopterin; 5-Methyl-H4MPT; 5-Methyl-THMPT

Properties
- Formula: C31H47N6O16P
- Exact mass: 790.2786
- Mol weight: 790.71

Reactions
- 5-Methyl-5,6,7,8-tetrahydromethanopterin + Coenzyme M + 2 Sodium cation(side 1) <=> 5,6,7,8-Tetrahydromethanopterin + 2-(Methylthio)ethanesulfonate + 2 Sodium cation(side 2) (R04347, EC 7.2.1.4)
- 5,10-Methylenetetrahydromethanopterin + Reduced coenzyme F420 <=> 5-Methyl-5,6,7,8-tetrahydromethanopterin + Coenzyme F420 (R04464, EC 1.5.98.2)
- Acetyl-CoA + 5,6,7,8-Tetrahydromethanopterin <=> CoA + 5-Methyl-5,6,7,8-tetrahydromethanopterin + CO (R09096)
- Methyl-Co(III) corrinoid protein + 5,6,7,8-Tetrahydromethanopterin <=> 5-Methyl-5,6,7,8-tetrahydromethanopterin + Co(I) corrinoid protein (R12999, EC 2.1.1.384)

Pathways
- Methane metabolism (map00680)
- Metabolic pathways (map01100)
- Microbial metabolism in diverse environments (map01120)
- Carbon metabolism (map01200)

Modules
- Methanogenesis, acetate => methane (M00357)
- Methanogenesis, CO2 => methane (M00567)

Cross-references
- CAS: 92481-97-5
- PubChem: 7107
- NIKKAJI: J2.751.521E
